# phosphopantothenate biosynthesis I (PANTO-PWY)

Organism: Pseudomonas aeruginosa PAO1
Source: PAMDB

## Proteins
Pantothenate synthetase (panC, PA4730); 2-dehydropantoate 2-reductase (panE, PA4397); 3-methyl-2-oxobutanoate hydroxymethyltransferase (panB, PA4729)

## Metabolites
Hydrogen ion; ADP; AMP; ATP; Water; NADPH; NADP+; diphosphate; beta-Alanine; 2-Dehydropantoate; (R)-pantoate; 3-methyl-2-oxobutanoate; (R)-pantothenate; (R)-4'-phosphopantothenate